CCDC178 (Homo sapiens): relations recorded in Comparative Toxicogenomics Database

CCDC178 is affected by Arsenic [PMID 25304211]; aflatoxin B1 [PMID 27153756, 30157460]; benzo[a]pyrene [PMID 20106945, 27901495, 30157460, 32234424]; benzo[e]pyrene [PMID 30157460]; bisphenol A [PMID 31601247]; cisplatin [PMID 27392435]; cyclosporin A [PMID 20106945]; diallyl disulfide [PMID 36758788]; methapyrilene [PMID 30157460]; perfluorononanoic acid [PMID 32588087]; sodium arsenite [PMID 29301061].